Reaction: H+ + 2 NADPH + O2 + Anthranilyl-CoA <-> H2O + 2 NADP+ + 2-Amino-5-oxocyclohex-1-enecarbonyl-CoA (SABIO-RK)